cyclooctatin (cpd34734) in ModelSEED biochemistry

formula C20H34O3, charge 0, mass 322.487; SMILES CC(C)[C@H]1CC[C@]2(C)C[C@@H]3[C@H](CO)C[C@@H](O)[C@H]3[C@@](C)(O)C/C=C/12; InChIKey MSKFOQCDNOFJAT-VCRXIKTMSA-N

Synonyms: (1R,3R,3aS,4S,6Z,7R,9aR,10aR)-1-(hydroxymethyl)-4,9a-dimethyl-7-(propan-2-yl)-1,2,3,3a,4,5,7,8,9,9a,10,10a-dodecahydrodicyclopenta[a,d][8]annulene-3,4-diol; (1R,3R,3aS,4S,6Z,7R,9aR,10aR)-1-(hydroxymethyl)-4,9a-dimethyl-7-(propan-2-yl)-1,2,3,3a,4,5,7,8,9,9a,10,10a-dodecahydrodicyclopenta[a,d]cyclooctene-3,4-diol; (1R,3R,3aS,4S,6Z,7R,9aR,10aR)-1-(hydroxymethyl)-7-isopropyl-4,9a-dimethyl-1,2,3,3a,4,5,7,8,9,9a,10,10a-dodecahydrodicyclopenta[a,d][8]annulene-3,4-diol; (1R,3R,3aS,4S,6Z,7R,9aR,10aR)-1-(hydroxymethyl)-7-isopropyl-4,9a-dimethyl-1,2,3,3a,4,5,7,8,9,9a,10,10a-dodecahydrodicyclopenta[a,d]cyclooctene-3,4-diol

MetaCyc CPD-16666; ChEBI 78370

Formed in:
- O2 + Donor-H2 + cyclooctat-9-en-5,7-diol <=> H2O + Acceptor + cyclooctatin (rxn47139, EC 1.14.99.62)
- O2 + 2 H+ + Donor-H2 + cyclooctat-9-en-5,7-diol <=> H2O + Sulfur-Acceptors + cyclooctatin (rxn54168)